# Angiotensin-converting enzyme (gene ACE, UniProt P12820, BMDBP01005)

Organism: Bos taurus
Type: enzyme
EC: 3.4.15.1
General function: Involved in carboxypeptidase activity
Specific function: Converts angiotensin I to angiotensin II by release of the terminal His-Leu, this results in an increase of the vasoconstrictor activity of angiotensin. Also able to inactivate bradykinin, a potent vasodilator. Has also a glycosidase activity which releases GPI-anchored proteins from the membrane by cleaving the mannose linkage in the GPI moiety (By similarity).

## Associated metabolites
Chlorine; Angiotensin II; Zinc